# foxo, forkhead box, sub-group O (Drosophila melanogaster)

Lipid-related gene in the LIPID MAPS Proteome Database (LMP008938). Gene ID 41709. UniProt Q95V55.

Synonyms: 3143; Afx; anon-WO0118547.374; cg3143; CG3143; dfoxo; dFoxo; dFoxO; dFOXO; Dfoxo; Dmel\CG3143; DmQ95V5; fd88A; FKHR; foxO; Foxo; FoxO; FOXO; foxo dFOXO; Q95V55
Map Location: 88A5-88A8
Disruption Phenotype: Mutant foxo lacking Akt1 phosphorylation sites no longer responds to insulin inhibition, remains in the nucleus, and is constitutively active, inducing cell arrest. {ECO:0000269 PubMed:12893776}.
Function: Transcription factor involved in the regulation of the insulin signaling pathway. Consistently activates both the downstream target Thord4EBP and the feedback control target InR. Involved in negative regulation of the cell cycle, modulating cell growth and proliferation. In response to cellular stresses, such as nutrient deprivation or increased levels of reactive oxygen species, foxo is activated and inhibits growth through the action of target genes such as Thor. Foxo activated in the adult fat body can regulate lifespan in adults; an insulin peptide itself may function as one secondary messenger of insulin-regulated aging. Also regulates Lip4, homolog of human acid lipases, thereby acting as a key modulator of lipid metabolism by insulin signaling and integrates insulin responses to glucose and lipid homeostasis. {ECO:0000269 PubMed:12893776, ECO:0000269 PubMed:12908874, ECO:0000269 PubMed:15175753, ECO:0000269 PubMed:16054033, ECO:0000269 PubMed:18234213}.
Similarity: Contains 1 fork-head DNA-binding domain. {ECO:0000255 PROSITE-ProRule:PRU00089}.
Subcellular Location: Cytoplasm {ECO:0000269 PubMed:12893776, ECO:0000269 PubMed:15175753}. Nucleus {ECO:0000255 PROSITE- ProRule:PRU00089, ECO:0000269 PubMed:12893776, ECO:0000269 PubMed:15175753}. Note=When phosphorylated, translocated from nucleus to cytoplasm. Dephosphorylation triggers nuclear translocation. {ECO:0000269 PubMed:12893776, ECO:0000269 PubMed:15175753}.
Subunit: Interacts with melt. {ECO:0000269 PubMed:16054033}.
Reactome pathways: Adaptive Immune System; AKT-mediated inactivation of FOXO1A; AKT phosphorylates targets in the nucleus; Constitutive PI3K/AKT Signaling in Cancer; DAP12 interactions; DAP12 signaling; Developmental Biology; Disease; Downstream signaling events of B Cell Receptor (BCR); Downstream signaling of activated FGFR; Downstream signal transduction; Fc epsilon receptor (FCERI) signaling; GAB1 signalosome; Immune System; Innate Immune System; NGF signalling via TRKA from the plasma membrane; PI3K/AKT activation; PI3K/AKT Signaling in Cancer; PI-3K cascade; PI3K events in ERBB2 signaling; PI3K events in ERBB4 signaling; PIP3 activates AKT signaling; Regulation of beta-cell development; Regulation of gene expression in beta cells; Role of LAT2/NTAL/LAB on calcium mobilization; Signaling by EGFR; Signaling by EGFR in Cancer; Signaling by ERBB2; Signaling by ERBB4; Signaling by FGFR; Signaling by FGFR in disease; Signaling by NODAL; Signaling by PDGF; Signaling by SCF-KIT; Signaling by the B Cell Receptor (BCR); Signalling by NGF; Signal Transduction
GO function: DNA binding (IDA); RNA polymerase II core promoter proximal region sequence-specific DNA binding transcription factor activity involved in positive regulation of transcription (IDA); sequence-specific DNA binding (IDA); sequence-specific DNA binding transcription factor activity (IMP)
GO process: cAMP biosynthetic process (IDA); cell cycle (IEA); cellular response to amino acid starvation (IDA); cellular response to DNA damage stimulus (IMP); cellular response to oxidative stress (IMP); cellular response to starvation (IMP); circadian rhythm (IMP); compound eye morphogenesis (IMP); dendrite morphogenesis (IMP); determination of adult lifespan (IMP); female germ-line stem cell maintenance (IMP); glucose homeostasis (IMP); glycogen metabolic process (IMP); imaginal disc-derived wing morphogenesis (IMP); insulin receptor signaling pathway (IGI); locomotor rhythm (IGI); microtubule bundle formation (IDA); multicellular organismal aging (IMP); myoblast fusion (IMP); negative regulation of cell growth (IMP); negative regulation of cell proliferation (IMP); negative regulation of cell size (IMP); negative regulation of insulin receptor signaling pathway (IMP); negative regulation of lipid storage (IDA); negative regulation of multicellular organism growth (IMP); positive regulation of cellular response to insulin stimulus (IGI); positive regulation of feeding behavior (IMP); positive regulation of octopamine signaling pathway (IMP); positive regulation of transcription, DNA-templated (IDA); positive regulation of transcription from RNA polymerase II promoter (IDA); regulation of autophagy (IMP); regulation of cell growth (IMP); regulation of growth (IGI); regulation of hemocyte proliferation (IMP); regulation of insulin receptor signaling pathway (IGI); regulation of lipid metabolic process (IMP); regulation of macroautophagy (IMP); regulation of transcription, DNA-templated (IMP); response to bacterium (IDA); response to oxidative stress (IMP); somatic muscle development (IMP)
GO component: cytoplasm (IDA); cytosol (TAS); nucleus (IDA)
Domains: TF_fork_head; TF_fork_head_CS; Winged helix-turn-helix DNA-binding domain